Organism: Staphylococcus epidermidis (strain ATCC 12228 / FDA PCI 1200)

Sub-pathway: GMP from XMP (L-Gln route)
Step 1 of 1: GMP synthase [glutamine-hydrolyzing], gene guaA (SE_2347), UniProt Q8CMQ8, EC 6.3.5.2
  XMP + L-glutamine + ATP + H2O = GMP + L-glutamate + AMP + diphosphate + 2 H(+) [RHEA:11680]
  Function: Catalyzes the synthesis of GMP from XMP.
  Evidence for the pathway: by sequence model

Pathway: GMP biosynthesis (purine metabolism) in Staphylococcus epidermidis (strain ATCC 12228 / FDA PCI 1200).
